Organism: Homo sapiens
Source: UniProt family, family

Members (6):
- CORO1A, CORO1B, CORO1C, CORO2A, CORO2B, CORO7

Category: WD repeat coronin